MNXR160126: Long O-antigen consisting of 25 repeat units group O:9 46 to lipopolysaccharide ligase

Reaction: Lipopolysaccharide O:9 46: Lipid A - [Undecaprenyl-diphosphate-galactose-(alpha 1->3)-rhamnose-(alpha 1->4)-mannose-(alpha1->3)-tyvelose] 25 (MNXM1092209) + undecaprenyl diphosphate (MNXM1364680) = [Undecaprenyl-diphosphate-galactose-(alpha 1->3)-rhamnose-(alpha 1->4)-mannose-(alpha1->3)-tyvelose] 25 (MNXM1092417) + Core oligosaccharide lipid A (MNXM47647)
Not balanced or not checked.
Compounds:
- Lipopolysaccharide O:9 46: Lipid A - [Undecaprenyl-diphosphate-galactose-(alpha 1->3)-rhamnose-(alpha 1->4)-mannose-(alpha1->3)-tyvelose] 25 (MNXM1092209; biggM:LPS9_46__L)
- undecaprenyl diphosphate (MNXM1364680; chebi:53042), C55H92O7P2, charge 0, SMILES CC(C)=CCCC(C)=CCCC(C)=CCCC(C)=CCCC(C)=CCCC(C)=CCCC(C)=CCCC(C)=CCCC(C)=CCCC(C)=CCCC(C)=CCOP(=O)(O)OP(=O)(O)O
- [Undecaprenyl-diphosphate-galactose-(alpha 1->3)-rhamnose-(alpha 1->4)-mannose-(alpha1->3)-tyvelose] 25 (MNXM1092417; biggM:OA9_46__L)
- Core oligosaccharide lipid A (MNXM47647; biggM:colipa), C176H307N2O100P4, charge -7, SMILES CCCCCCCCCCCCCC(=O)OC(CCCCCCCCCCC)CC(=O)OC1C(NC(=O)CC(CCCCCCCCCCC)OC(=O)CCCCCCCCCCC)C(OCC2OC(OP(=O)([O-])O)C(NC(=O)CC(O)CCCCCCCCCCC)C(OC(=O)CC(O)CCCCCCCCCCC)C2O)OC(COC2(C(=O)[O-])CC(OC3(C(=O)[O-])CC(OC4(C(=O)[O-])CC(O)C(O)C(C(O)CO)O4)C(OC4OC(C)C(O)C(O)C4O)C(C(O)CO)O3)C(OC3OC(C(O)CO)C(OP(=O)([O-])O)C(OC4OC(C(O)COC5OC(C(O)CO)C(O)C(O)C5O)C(OP(=O)([O-])O)C(OC5OC(COC6OC(CO)C(O)C(O)C6O)C(O)C(OC6OC(CO)C(O)C(O)C6OC6OC(COC7OC(C(O)CO)C(O)C(O)C7O)C(O)C(O)C6O)C5O)C4O)C3O)C(C(O)CO)O2)C1OP(=O)([O-])O

The same reaction in each source database:
- BiGG OA9_46LL (Long O-antigen consisting of 25 repeat units group O:9 46 to lipopolysaccharide ligase): H+ + Undecaprenyl diphosphate + Lipopolysaccharide O:9 46: Lipid A - [Undecaprenyl-diphosphate-galactose-(alpha 1->3)-rhamnose-(alpha 1->4)-mannose-(alpha1->3)-tyvelose] 25 = Core oligosaccharide lipid A + [Undecaprenyl-diphosphate-galactose-(alpha 1->3)-rhamnose-(alpha 1->4)-mannose-(alpha1->3)-tyvelose] 25
